Caption: Hypothetical cross-talk between phospholipase D and sphingomyelin pathways in astrocytes, and effect of ethanol. Phosphatidic acid (PA), the product of phosphatidylcholine (PC) hydrolysis by phospholipase D (PLD), inhibits hydrolysis of sphingomyelin (SM) by sphingomyelinase (SMase). Vice versa, ceramide (Cer), the product of SM hydrolysis by SMase, inhibits activation of PLD. Ethanol induces apoptosis by disrupting the mitogenic PLD signaling pathway thereby decreasing the PA:Cer ratio and disinhibiting the pro-apoptotic SMase pathway.
Paper: Cross-talk between phosphatidic acid and ceramide during ethanol-induced apoptosis in astrocytes. Beate Schatter, et al. BMC Pharmacol. 2005;5:3-3. PMC549038, F8
Pathway figure: Hypothetical cross-talk between phospholipase D and sphingomyelin pathways in astrocytes, and effect of ethanol
